Adenosylcobalamin biosynthesis in Bacillus subtilis (strain 168)

Class: Cofactor biosynthesis

Sub-pathway: adenosylcobalamin from cob(II)yrinate a,c-diamide
Step 2 of 7: Corrinoid adenosyltransferase, gene yvqK (BSU33150), UniProt O34899, EC 2.5.1.17
  2 cob(II)yrinate a,c diamide + reduced [electron-transfer flavoprotein] + 2 ATP = 2 adenosylcob(III)yrinate a,c-diamide + 2 triphosphate + oxidized [electron-transfer flavoprotein] + 3 H(+) [RHEA:11528]
  2 cob(II)alamin + reduced [electron-transfer flavoprotein] + 2 ATP = 2 adenosylcob(III)alamin + 2 triphosphate + oxidized [electron-transfer flavoprotein] + 3 H(+) [RHEA:28671]
  Location: Cytoplasm

Sub-pathway: precorrin-2 from uroporphyrinogen III
Step 1 of 1: Uroporphyrinogen-III C-methyltransferase, gene sumT (BSU15610), UniProt O34744, EC 2.1.1.107
  uroporphyrinogen III + 2 S-adenosyl-L-methionine => precorrin-2 + 2 S-adenosyl-L-homocysteine + H(+) [RHEA:32459]
  Evidence for the pathway: by similarity

Sub-pathway: sirohydrochlorin from precorrin-2
Step 1 of 1: Precorrin-2 dehydrogenase, gene sirC (BSU15630), UniProt O34813, EC 1.3.1.76
  precorrin-2 + NAD(+) = sirohydrochlorin + NADH + 2 H(+) [RHEA:15613]
